Petroleum
Paracyclopina nana, Comparative Toxicogenomics Database, MeSH D010578

Petroleum results in increased expression of mRNA:
- CYP20A1 (PMID 28088650)
